Possible Homo sapiens genes, matched automatically to the figure's text: FAS, FADD, BID

Caption: Mechanisms of cell death. See text for details. (A) Necrosis is characterized by loss of ATR which leads to cell lysis and release of cellular contents into the extracellular environment. (B) Apoptosis induction involves different pathways leading to caspase activation. In the extrinsic pathway ligand binding to death receptors {e.g. Fas) induces their trimerization and recruitment of caspase-8 through death domain-containing adaptor proteins (e.g. FADD). This leads to auto-activation of caspase-8, which can directly activate effector caspases. Alternatively in some cells Bid cleavage by caspase-8 is required for death. Truncated Bid translocates to the mitochondria and activates the intrinsic pathway. The intrinsic pathway is activated by toxins or conditions that cause stress to the mitochondria or endoplasmic reticulum (ER). Such stresses often alter the levels of, or cause post-translational modification of, Bcl-2 family proteins, initiating the release of cytochrome c from the mitochondria. For example, ER stress up-regulates the unfolded protein response (UPR), which increases expression of BimEL, a BH3-only protein that antagonizes Bcl-2 and Bcl-xL, permitting Bax-mediated cytochrome c release. Once in the cytosol, cytochrome c stimulates formation of the apoptosome complex, leading to caspase-9 activation. Initiator caspases (e.g. caspase-8 and -9) are shown in yellow, downstream effector caspases (e.g. caspase-3) are shown in red. (C) Excitotoxicity is caused by the influx of Ca2+ through the NMDA receptor. This can result in apoptosis, necrosis, or cell death that exhibits apoptotic nuclear morphology without caspase activation, suggesting a continuum of death patterns. (D) Autophagic cell death may be due to excessive autophagic digestion, as a result of dysregulation of the pathway by unknown mechanisms.
Paper: Neuronal cell death in neurodegenerative diseases: recurring themes around protein handling. Adrienne M Gorman. J Cell Mol Med. 2008 Dec;12(6a):2263-2280. PMC4514105, F1
Pathway figure: Cell death
